Complex: Exosome
Organism: Homo sapiens
Source: CORUM
Purification: coimmunoprecipitation
Reference: PMID 11719186
Inherently unstable mammalian mRNAs contain AU-rich elements (AREs) within their 3' untranslated regions. The mammalian exosome is required for rapid 3'-to-5' degradation of ARE-containing RNAs but not for poly(A) shortening. ARE recognition requires certain ARE binding proteins that can interact with the exosome and recruit it to unstable RNAs, thereby promoting their rapid degradation. The exosome complex containing PMSCL was only found in the nuclear complex.
Functions: RNA binding; nucleus; RNA catabolic process

Subunits (11):
- EXOSC2 (exosome component 2): Exosome complex component RRP4
- EXOSC8 (exosome component 8): Exosome complex component RRP43
- EXOSC5 (exosome component 5): Exosome complex component RRP46
- EXOSC10 (exosome component 10): Exosome complex component 10
- EXOSC7 (exosome component 7): Exosome complex component RRP42
- EXOSC1 (exosome component 1): Exosome complex component CSL4
- EXOSC4 (exosome component 4): Exosome complex component RRP41
- EXOSC3 (exosome component 3): Exosome complex component RRP40
- EXOSC9 (exosome component 9): Exosome complex component RRP45
- EXOSC6 (exosome component 6): Exosome complex component MTR3
- DIS3 (DIS3 exosome endoribonuclease and 3'-5' exoribonuclease): Exosome complex exonuclease RRP44
